TraR regulon
Agrobacterium fabrum str. C58, CollecTF

Regulator gene: P54294, autoinducer-binding transcriptional regulator TraR

Activated targets (3):
- traI (Atu6042), acyl-homoserine-lactone synthase: site ACGTGCAGATTTGCACCT at NC_003065.3:51928-51945, Beta-gal reporter assay, EMSA, Site directed mutagenesis, PMID 17376086
Operon Atu6043 to Atu6044
  - repA (Atu6043), plasmid partitioning protein RepA: site TTGTGCAGATCTGCACTT at NC_003065.3:52019-52036, Beta-gal reporter assay, DNAse footprinting, EMSA, PMID 12753196; site TTGTGCAGATCTGCACTT at NC_003065.3:52019-52036, Beta-gal reporter assay, DNAse footprinting, EMSA, Site directed mutagenesis, PMID 12753196
  - repB (Atu6044), plasmid partitioning protein RepB
